1,2-bis-N-cytisinylethane
Homo sapiens, Comparative Toxicogenomics Database, MeSH C482518

Interactions in context:
- 1,2-bis-N-cytisinylethane promotes the reaction [CHRNA3 protein binds to CHRNB2 protein] (PMID 16273122)
- 1,2-bis-N-cytisinylethane promotes the reaction [CHRNA3 protein binds to CHRNB2 protein binds to CHRNB4 protein] (PMID 16273122)
- 1,2-bis-N-cytisinylethane results in increased localization of [CHRNA3 protein binds to CHRNB2 protein] (PMID 16273122)
- 1,2-bis-N-cytisinylethane results in increased localization of [CHRNA3 protein binds to CHRNB2 protein binds to CHRNB4 protein] (PMID 16273122)
